Effects and mechanisms of SQSTM1/p62 on migration and invasion of HCC
SQSTM1/p62 Knockout by Using the CRISPR/Cas9 System Inhibits Migration and Invasion of Hepatocellular Carcinoma. Jinghua Lu, et al. Cells. 2023 May;12(9). PMC10177541, F9

Effects and mechanisms of SQSTM1/p62 on migration and invasion of HCC. SQSTM1/p62 binds to Keap1 and leads to the ubiquitin-mediated degradation of Keap1, and then weakens the specific inhibitory effect of Keap1 on Nrf2. So, Nrf2 is activated and enters into the nucleus and then promotes the expression of MMP2 and MMP9, thereby promoting the migration and invasion of HCC. That is, SQSTM1/p62 promotes the migration and invasion of HCC through the Keap1/Nrf2/MMP2 signaling pathway. Knockout of SQSTM1/p62 in HCC using the CRISPR/Cas9 system shows an attenuated migration and invasion in this manuscript. In addition, the pharmacological (DDP) or pathological (LPS) regulation in SQSTM1/p62 levels can affect the migration and invasion of HCC cells. So, SQSTM1/p62 plays a key role in the migration and invasion of HCC and may be developed into an effective intervention target for cancer cell migration and invasion.

Possible Homo sapiens genes, matched automatically to the figure's text: KEAP1, MMP2, MMP9
